7alpha,12alpha-dihydroxy-3-oxochol-4-enoate hydro-lyase
KEGG reaction R07318

## Equation
7alpha,12alpha-Dihydroxy-3-oxochol-4-enoate <=> 12alpha-Hydroxy-3-oxochola-4,6-dienoate + H2O

## Compounds
* H2O (C00001, H2O)
* 7alpha,12alpha-Dihydroxy-3-oxochol-4-enoate (C15568, C24H36O5)
* 12alpha-Hydroxy-3-oxochola-4,6-dienoate (C15569, C24H34O4)

## Substrate-product pairs
* 7alpha,12alpha-Dihydroxy-3-oxochol-4-enoate / 12alpha-Hydroxy-3-oxochola-4,6-dienoate (RC02072)

## Enzymes
* bile-acid 7alpha-dehydratase (EC 4.2.1.106)

## Orthologs
* bile-acid 7alpha-dehydratase (baiE, K15872)
